Lipoprotein biosynthesis (diacylglyceryl transfer) in Polaromonas sp. (strain JS666 / ATCC BAA-500)

Class: Protein modification

Member: Phosphatidylglycerol--prolipoprotein diacylglyceryl transferase, gene lgt (Bpro_2087), UniProt Q12BS8, EC 2.5.1.145
  L-cysteinyl-[prolipoprotein] + a 1,2-diacyl-sn-glycero-3-phospho-(1'-sn-glycerol) = an S-1,2-diacyl-sn-glyceryl-L-cysteinyl-[prolipoprotein] + sn-glycerol 1-phosphate + H(+) [RHEA:56712]
  Location: Cell inner membrane; Multi-pass membrane protein
  Evidence for the pathway: by sequence model
